One lipid class (a kind of alpha-L-fucosyl-(1->2)-beta-D-galactosyl-(1->3)-N-acetyl-beta-D-galactosaminyl-(1->4)-[alpha-N-acetylneuraminosyl-(2->8)-alpha-N-acetylneuraminosyl-(2->3)]-beta-D-galactosyl-(1->4)-beta-D-glucosyl-(11')-ceramide), from SwissLipids.
SMILES: [C@@]1(O[C@]([C@@H]([C@H](C1)O)NC(C)=O)([C@@H]([C@@H](CO)O)O)[H])(C([O-])=O)O[C@@H]([C@H]([C@@]2(O[C@](C[C@H](O)[C@H]2NC(=O)C)(C([O-])=O)O[C@H]3[C@H]([C@H](O[C@H]([C@@H]3O)O[C@@H]4[C@H](O[C@H]([C@@H]([C@H]4O)O)OC[C@@H]([C@@H](/C=C/CCCCCCCCCCCCC)O)NC(=O)*)CO)CO)O[C@H]5[C@@H]([C@H]([C@H]([C@H](O5)CO)O)O[C@@H]6O[C@@H]([C@@H]([C@@H]([C@H]6O[C@@H]7O[C@H]([C@H]([C@H]([C@@H]7O)O)O)C)O)O)CO)NC(C)=O)[H])O)CO

Name of this entry: Ganglioside Fuc-GD1b(d18:1(4E)).